EC 1.1.1.267: 1-deoxy-D-xylulose-5-phosphate reductoisomerase (BRENDA) (part 1 of 7)
Reaction: 2-C-methyl-D-erythritol 4-phosphate + NADP+ = 1-deoxy-D-xylulose 5-phosphate + NADPH + H+
Class: Oxidoreductases > Acting on the CH-OH group of donors > With NAD+ or NADP+ as acceptor
Synonyms: 1-deoxy-D-xylulose 5-phosphate isomeroreductase, 1-deoxy-D-xylulose 5-phosphate reductoisomerase, 1-deoxy-D-xylulose-5-phosphate, 1-deoxy-D-xylulose-5-phosphate reductoisomerase, 1-deoxy-D-xylulose-5-phosphate synthase, 1-deoxyxylulose 5-phosphate reductoisomerase, 1-deoxyxylulose-5-phosphate reductoisomerase, 2-C-methyl-D-erythritol 4-phosphate synthase, 2C-methyl-D-erythritol 4-phosphate synthase, 2C-methyl-D-erythritol-4-phosphate synthase, AaDXR, CaDXR, deoxyxylulose 5-phosphate reductoisomerase, deoxyxylulosephosphate reductoisomerase, DOXP reductoisomerase, DOXP-reductoisomerase, DXP reductoisomerase, DXP-reductoisomerase, DXR, DXR1, DzDXR, EcDXR, FtIspC, IspC, MEP synthase, meps, methylerythritol phosphate synthase, MtbIspC, MtDXR, Os01g01710, OsDXR, PdDXR, PfDXR, PtDXR, Rv2870c, SaDXR, VvDxr, YpIspC
BRENDA pathways: isoprenoid biosynthesis
KEGG pathways: Biosynthesis of secondary metabolites; Terpenoid backbone biosynthesis
MetaCyc pathways: methylerythritol phosphate pathway I; methylerythritol phosphate pathway II

Protein in Escherichia coli: studied in [Radykewicz 2000, Yajima 2002, Reuter 2002, Takahashi 1998, Wong 2004, Fox 2005a, Fox 2005b, Walker 2005, Wong 2007, Kaiser 2007, Giessmann 2008, Deng 2009, Xue 2013, Bodill 2013, Hui 2016a, Hui 2016b]; dxr (P45568) [Kuzuyama 2000, Yajima 2004, Mac Sweeney 2005, Merckle 2005, Yajima 2007, Ortmann 2007, Sando 2008, Perruchon 2008, Lauw 2008, Hui 2017, Munier 2017, Kesharwani 2021, Yan 2019]; recombinant enzyme, His-tagged [Hoeffler 2002]; Q1RG16 [Zingle 2014]; dxr (Q8X8Y1) [Li 2013]
Reaction and mechanism in Escherichia coli: 2-C-methyl-D-erythritol 4-phosphate + NADP+ = 1-deoxy-D-xylulose 5-phosphate + NADPH + H+ (stereochemistry) [Radykewicz 2000]; 2-C-methyl-D-erythritol 4-phosphate + NADP+ = 1-deoxy-D-xylulose 5-phosphate + NADPH + H+ (mechanism) [Takahashi 1998]; 2-C-methyl-D-erythritol 4-phosphate + NADP+ = 1-deoxy-D-xylulose 5-phosphate + NADPH + H+ (the reaction does not exhibit burst kinetics for either substrate, indicating that product release is not rate-limiting, the rearrangement step, which precedes hydride transfer, is rate-limiting for 1-deoxy-D-xylulose 5-phosphate but becomes partially ratelimiting for 1-fluoro-1-deoxy-D-xylulose 5-phosphate, thus, rearrangement appears to be enhanced by substitution of a hydrogen atom in the methyl group of 1-deoxy-D-xylulose 5-phosphate by fluorine, consistent with a retro-aldol/aldol mechanism for the rearrangement during conversion of 1-deoxy-D-xylulose 5-phosphate to 2-C-methyl-D-erythritol 4-phosphate) [Fox 2005a]; 2-C-methyl-D-erythritol 4-phosphate + NADP+ = 1-deoxy-D-xylulose 5-phosphate + NADPH + H+ (reaction mechanism) [Fox 2005b]; 2-C-methyl-D-erythritol 4-phosphate + NADP+ = 1-deoxy-D-xylulose 5-phosphate + NADPH + H+ (retro-aldol/aldol mechanism) [Wong 2007]
Natural substrates and products in Escherichia coli: 1-deoxy-D-xylulose 5-phosphate + NADPH + H+ => 2-C-methyl-D-erythritol 4-phosphate + NADP+ [Radykewicz 2000, Yajima 2002, Reuter 2002, Takahashi 1998, Kuzuyama 2000]; 1-deoxy-D-xylulose 5-phosphate + NADPH + H+ <=> 2-C-methyl-D-erythritol 4-phosphate + NADP+ [Fox 2005a, Fox 2005b]; 1-deoxy-D-xylulose 5-phosphate + NADPH + H+ -> 2-C-methyl-D-erythritol 4-phosphate + NADP+ (key enzyme in the bacterial nonmevalonate pathway to terpenoids, DXR introduces the key branching structure required for the eventual production of isopentenyl diphosphate) [Merckle 2005]; 1-deoxy-D-xylulose 5-phosphate + NADPH + H+ -> 2-C-methyl-D-erythritol 4-phosphate + NADP+ (involved in the biosynthesis of isopentenylphosphate) [Walker 2005]; 1-deoxy-D-xylulose 5-phosphate + NADPH + H+ -> 2-C-methyl-D-erythritol 4-phosphate + NADP+ [Xue 2013, Hui 2017, Munier 2017, Kesharwani 2021, Yan 2019]
Substrates and products in Escherichia coli: 1-deoxy-D-xylulose-5-phosphate + NADPH <=> methyl-D-erythritol-4-phosphate + NADP+ [Hoeffler 2002]; reaction depends on NADPH although it does not involve a reduction step, putative aldehyde intermediate is converted to methyl-D-erythritol-4-phosphate in the presence of NADPH and to 1-deoxy-D-xylolose-5-phosphate in the presence of NADP+ [Hoeffler 2002]; 1-deoxy-D-xylulose-5-phosphate + NADPH -> methyl-D-erythritol-4-phosphate + NADP+ [Wong 2004]; 1-fluoro-1-deoxy-D-xylulose-5-phosphate + NADPH -> ? + NADP+ [Wong 2004]; 1-deoxy-D-xylulose 5-phosphate + NADPH + H+ <=> 2-C-methyl-D-erythritol 4-phosphate + NADP+ (i.e. DXP) [Fox 2005a, Fox 2005b]; 1-fluoro-1-deoxy-D-xylulose 5-phosphate + NADPH <=> ? (i.e. CF-DXP, results in about 25% of the activity with 1-deoxy-D-xylulose 5-phosphate) [Fox 2005a]; 1,1,1-trifluoro-1-deoxy-D-xylulose 5-phosphoric acid, 1,1-difluoro-1-deoxy-D-xylulose 5-phosphoric acid, and 1,2-dideoxy-D-hexulose 6-phosphate are poor substrates [Fox 2005a]; 1-deoxy-D-xylulose 5-phosphate + NADPH + H+ -> 2-C-methyl-D-erythritol 4-phosphate + NADP+ [Merckle 2005, Sando 2008, Giessmann 2008, Perruchon 2008]; 1-fluoro-1-deoxy-D-xylulose 5-phosphate + NADPH -> ? (i.e. CF-DXP) [Fox 2005b]; 1-deoxy-D-xylulose 5-phosphate + NADPH + H+ -> 2-C-methyl-D-erythritol 4-phosphate + NADP+ (i.e. DXP) [Walker 2005]; 1-deoxy-D-xylulose 5-phosphate + NAD(P)H + H+ -> 2-C-methyl-D-erythritol 4-phosphate + NAD(P)+ (inverse secondary kinetic isotope effects for both 3-[2H] and 4-[2H]-D-1-deoxyxylulose-5-phosphate during DXR-catalyzed isomerization indicates that the enzyme operates through a retro-aldol/aldol mechanism) [Wong 2007]; 3-[2H]-D-1-deoxyxylulose-5-phosphate + NAD(P)H -> ? + NAD(P)+ [Wong 2007]; 4-[2H]-D-1-deoxyxylulose-5-phosphate + NAD(P)H -> ? + NAD(P)+ [Wong 2007]; 2C-methyl-D-erythritol 4-phosphate + 2C-methyl-D-erythritol 4-phosphate + NADP+ <=> ? + NADPH (in reaction mixtures containing 0.15-0.25 mM IspC from Escherichia coli, Mycobacterium tuberculosis or Arabidopsis thaliana, the reversible reaction can be followed over thousands of reaction cycles. No fragment exchange, and the frequency of exchange, if any, is less than 5 p.p.m. per catalytic cycle) [Lauw 2008]; 2C-methyl-D-erythritol 4-phosphate + hydroxyacetone + NADP+ -> ? + NADPH (reaction mixtures containing 0.23-0.25 mM IspC from Escherichia coli, Mycobacterium tuberculosis or Arabidopsis thaliana) [Lauw 2008]; glycolaldehyde phosphate + hydroxyacetone + NADPH -> ? + NADP+ (reaction mixtures containing 0.21-0.34 mM IspC from Escherichia coli, Mycobacterium tuberculosis or Arabidopsis thaliana) [Lauw 2008]
Substrates and products in Escherichia coli: IspC does not catalyze the isomerisation of 1-deoxy-D-xylulose 5-phosphate to give 1-deoxy-L-ribulose 5-phosphate. Active site of IspC is located close to the surface, a flexible loop at the active site (amino acids 206-216) is able to fold into at least three different conformations [Lauw 2008]; C3-C4 substrate binding mode in which DXP chelates a DXR-bound divalent cation via its hydroxyl groups at C3 and C4. The conversion of 1-deoxy-D-xylulose 5-phosphate to 2-methyl-D-erythritol 4-phosphate max include a pseudo-single molecule transition state of the retro-aldol intermediates [Li 2013]
Cofactors in Escherichia coli: NADP+ [Radykewicz 2000, Yajima 2002, Reuter 2002, Takahashi 1998, Kuzuyama 2000, Hoeffler 2002, Fox 2005a, Lauw 2008, Hui 2017, Munier 2017, Kesharwani 2021, Yan 2019]; NADPH [Hoeffler 2002, Fox 2005a, Merckle 2005, Fox 2005b, Yajima 2007, Sando 2008, Giessmann 2008, Perruchon 2008, Lauw 2008, Xue 2013, Hui 2017, Munier 2017, Kesharwani 2021, Yan 2019]
Metals and ions in Escherichia coli: Mg2+ (complex with) [Reuter 2002]; Co2+ (required for activity) [Takahashi 1998, Kuzuyama 2000]; Mg2+ (required for activity) [Takahashi 1998, Kuzuyama 2000]; Mn2+ (required for activity) [Takahashi 1998, Kuzuyama 2000]; Mg2+ (or Mn2+, required) [Hoeffler 2002]; Mn2+ (or Mg2+, required) [Hoeffler 2002]; Mg2+ (activates) [Fox 2005a]; Mn2+ (bound to the enzymes' active site) [Merckle 2005]; Mg2+ (required) [Walker 2005, Bodill 2013, Hui 2017, Munier 2017]; Mg2+ [Perruchon 2008]; Mn2+ [Perruchon 2008]; Mg2+ (activates, can substitute for Mg2+) [Xue 2013]; Mn2+ (required, activates) [Xue 2013]; Mg2+ (active site divalent metal ion) [Kesharwani 2021]; Mn2+ (active site divalent metal ion) [Kesharwani 2021]; Mg2+ (the enzyme requires the presence of a divalent metal ion for activity) [Yan 2019]
Activators (+) in Escherichia coli: no effect by 0.5% DMSO on enzyme activity [Yan 2019]
Inhibitors (-) in Escherichia coli: Cu2+ [Takahashi 1998]; EDTA [Takahashi 1998]; Fe2+ [Takahashi 1998]; fosmidomycin [Kuzuyama 2000, Fox 2005b, Yajima 2007, Ortmann 2007, Giessmann 2008, Perruchon 2008, Xue 2013, Yan 2019]; fosmidomycin (50% inhibition at 0.0035 mM) [Yajima 2004]; [(1-isoquinolinylamino)methylene]-1,1-bisphosphonate (50% inhibition at 0.004 mM) [Yajima 2004]; [[(5-chloro-2-pyridinyl)amino]methylene]-1,1-bisphosphonate (50% inhibition at 0.007 mM) [Yajima 2004]; fosmidomycin (model for tight-binding mode of inhibition) [Mac Sweeney 2005]; 3-fluoro-1-deoxy-D-xylulose-5-phosphate (noncompetitive) [Wong 2004]; 4-fluoro-1-deoxy-D-xylulose-5-phosphate (noncompetitive) [Wong 2004]; 1,1,1-trifluoro-1-deoxy-D-xylulose 5-phosphoric acid, 1,1-difluoro-1-deoxy-D-xylulose 5-phosphoric acid, and 1,2-dideoxy-D-hexulose 6-phosphate are poor inhibitors, most likely because of the increase in steric bulk at C1 [Fox 2005a]; fosmidomycin (acts by binding strongly to DXR as a slow tight-binding inhibitor, inhibitor-enzyme interaction and structure analysis for design of inhibitors, possibly mimics a transition state in the reaction coordinate of the substrate, the initial rapid equilibrium is subject to negative cooperativity, overview) [Merckle 2005]; fosmidomycin analogues (synthesis, stereochemistry, and analysis of inhibitory potency of several fosmidomycin analogues, overview) [Merckle 2005]; FR 900098 (N-acetyl analogue of fosmidomycin) [Merckle 2005]; 1,1,1-trifluoro-1-deoxy-D-xylulose 5-phosphoric acid (i.e. CF3-DXP, very low inhibition) [Fox 2005b]; 1,1-difluoro-1-deoxy-D-xylulose 5-phosphoric acid (i.e. CF2-DXP, very low inhibition) [Fox 2005b]; 1,2-dideoxy-D-hexulose 6-phosphate (i.e. Et-DXP, very low inhibition) [Fox 2005b]; FR900098 (specific inhibition) [Fox 2005b]; inhibitor design and synthesis, overview [Fox 2005b]; (2R,3R)-2,3,4-trihydroxybutyl dihydrogen phosphate (IC50: 0.310 mM) [Walker 2005]; (2R,3R)-4-amino-2,3-dihydroxybutyl dihydrogen phosphate (very weak inhibitor, IC50: 5 mM, above) [Walker 2005]; (2R,3S)-2,3-dihydroxy-4-(hydroxyamino)-4-oxobutyl dihydrogen phosphate (very weak inhibitor, IC50: 5 mM, above) [Walker 2005]; (2R,3S)-4-amino-2,3-dihydroxy-4-oxobutyl dihydrogen phosphate (IC50: 0.253 mM) [Walker 2005]; (2S,3R)-2,3-dihydroxy-4-phosphonooxybutyric acid (IC50: 0.551 mM) [Walker 2005]; (2S,3R)-methyl 2,3-dihydroxy-4-phosphonooxybutyrate (IC50: 1.024 mM) [Walker 2005]; fosmidomycin (a phosphonic metabolite from Streptomyces rubellomurinus) [Walker 2005]
Inhibitors (-) in Escherichia coli: (3-(hydroxy[(pentafluorophenyl)carbonyl]amino)propyl)phosphonic acid [Ortmann 2007]; (3-[hydroxy(5-oxohexanoyl)amino]propyl)phosphonic acid [Ortmann 2007]; (3-[hydroxy(6-phenylhexanoyl)amino]propyl)phosphonic acid [Ortmann 2007]; (3-[hydroxy(hexadecanoyl)amino]propyl)phosphonic acid [Ortmann 2007]; FR900098 (N-acetyl homologue of fosmidomycin) [Ortmann 2007]; Arbutus andrachne plant extract [Kaiser 2007]; Cercis siliquastrum leaf extract (high inhibitory activity) [Kaiser 2007]; Geranium molle plant extract [Kaiser 2007]; Helianthemum ventosum plant extract [Kaiser 2007]; Helianthemum vesicarium plant extract [Kaiser 2007]; Sarcopoterium spinosum plant extract [Kaiser 2007]; (3S,4R)-3,4-dihydroxy-4-methyl-5-oxohexylphosphonic acid [Giessmann 2008]; 3-(hydroxy([(2-phenylbutanoyl)amino]acetyl)amino)propylphosphonic acid [Giessmann 2008]; 3-(hydroxy([(3-methylbutanoyl)amino]acetyl)amino)propylphosphonic acid [Giessmann 2008]; 3-(hydroxy([(4-phenoxybutanoyl)amino]acetyl)amino)propylphosphonic acid [Giessmann 2008]; 3-(hydroxy([(4-phenylbutanoyl)amino]acetyl)amino)propylphosphonic acid [Giessmann 2008]; 3-([(1H-indol-3-yl)acetyl]amino)propylphosphonic acid [Giessmann 2008]; 3-([2-(methoxycarbonyl)benzoyl]amino)propylphosphonic acid [Giessmann 2008]; 3-([3-(1H-indol-3-yl)propanoyl]amino)propylphosphonic acid [Giessmann 2008]; 3-([4-(1H-indol-3-yl)butanoyl]amino)propylphosphonic acid [Giessmann 2008]; 3-[(([(3,4-dimethoxyphenyl)acetyl]amino)acetyl)(hydroxy)amino]propylphosphonic acid [Giessmann 2008]; 3-[(2-hydroxybenzoyl)amino]propylphosphonic acid [Giessmann 2008]; 3-[(3,4-diethoxybenzoyl)amino]propylphosphonic acid [Giessmann 2008]; 3-[(3,4-dimethoxybenzoyl)amino]propylphosphonic acid [Giessmann 2008]; 3-[(4-methylpentanoyl)amino]propylphosphonic acid [Giessmann 2008]; 3-[(4-phenoxybenzoyl)amino]propylphosphonic acid [Giessmann 2008]; 3-[([(cyclopropylcarbonyl)amino]acetyl)(hydroxy)amino]propylphosphonic acid [Giessmann 2008]; 3-[hydroxy(([3-(trifluoromethoxy)benzoyl]amino)acetyl)amino]propylphosphonic acid [Giessmann 2008]; 3-[hydroxy(([4-(1H-indol-3-yl)butanoyl]amino)acetyl)amino]propylphosphonic acid [Giessmann 2008]; FR-900098 (fosmidomycin homologue) [Giessmann 2008]; FR900098 (fosmidomycin homologue) [Perruchon 2008]; neither the sulfone (N-hydroxy-N-[3-(alkylsulfonyl)propyl]acetamides) nor the sulfonamide derivatives (N-hydroxy-N-(3-sulfamoylpropyl) acetamide and N-hydroxy-N-(3-(N-alkylsulfamoyl)propyl)acetamide) of FR900098 display any significant inhibitory activity against DXR at a concentration of 0.03 mM. Importance of the negative charge for the binding of fosmidomycin-like inhibitors to DXR. Uncharged molecules are virtually inactive whereas derivatives that possess only one instead of two negative charges are markedly less active. It is possible to regain some of the activity that is lost by the reduction of the charge by occupation of hitherto unexploited areas of the enzyme [Perruchon 2008]
Inhibitors (-) in Escherichia coli: [3-(acetyl(hydroxy)amino)propyl]phosphonic acid 3-methylbutyl ester [Perruchon 2008]; [3-(acetyl(hydroxy)amino)propyl]phosphonic acid mono(2-naphthalen-1-yl-ethyl) ester [Perruchon 2008]; [3-(acetyl(hydroxy)amino)propyl]phosphonic acid mono(2-naphthalen-2-yl-ethyl) ester [Perruchon 2008]; [3-(acetyl(hydroxy)amino)propyl]phosphonic acid mono-n-butyl ester [Perruchon 2008]; [3-(acetyl(hydroxy)amino)propyl]phosphonic acid mono-n-propyl ester [Perruchon 2008]; [3-(acetyl(hydroxy)amino)propyl]phosphonic acid monomethyl ester [Perruchon 2008]; [3-(acetyl(hydroxy)amino)propyl]phosphonic acid monophenethyl ester [Perruchon 2008]; [3-(acetyl(hydroxy)amino)propyl]phosphonic monoethyl ester [Perruchon 2008]; 1-hydroxy-5-phenylpyridin-2(1H)-one (minimal inhibitory concentration for growth 0.1 mM) [Deng 2009]; 4-benzylbenzene-1,2-diol (minimal inhibitory concentration for growth 1 mM) [Deng 2009]; biphenyl-3,4-diol (minimal inhibitory concentration for growth 0.5 mM) [Deng 2009]; [3-[acetyl(hydroxy)amino]-1-(pyridin-3-yl)propyl]phosphonic acid [Xue 2013]; [3-[acetyl(hydroxy)amino]-1-(pyridin-4-yl)propyl]phosphonic acid [Xue 2013]; [3-[acetyl(hydroxy)amino]-1-phenylpropyl]phosphonic acid [Xue 2013]; [3-[formyl(hydroxy)amino]-1-(pyridin-3-yl)propyl]phosphonic acid [Xue 2013]; [3-[formyl(hydroxy)amino]-1-(pyridin-4-yl)propyl]phosphonic acid [Xue 2013]; [3-[formyl(hydroxy)amino]-1-phenylpropyl]phosphonic acid [Xue 2013]; (4-[[3-(hydroxymethyl)phenyl]amino]-4-oxobutyl)phosphonic acid (26.8% inhibition) [Bodill 2013]; diethyl (2-[[3-(hydroxymethyl)phenyl]amino]-2-oxoethyl)phosphonate (40.4% inhibition) [Bodill 2013]; diethyl (3-[[3-(hydroxymethyl)phenyl]amino]-3-oxopropyl)phosphonate (17.9% inhibition) [Bodill 2013]; diethyl [2-[(3-bromophenyl)amino]-2-oxoethyl]phosphonate (21.4% inhibition) [Bodill 2013]; diethyl [2-[(3-cyanophenyl)amino]-2-oxoethyl]phosphonate (11.9% inhibition) [Bodill 2013]; diethyl [2-[(3-hydroxyphenyl)amino]-2-oxoethyl]phosphonate (24.4% inhibition) [Bodill 2013]; diethyl [2-[(3-methoxyphenyl)amino]-2-oxoethyl]phosphonate (11% inhibition) [Bodill 2013]; diethyl [3-[(3-hydroxyphenyl)amino]-3-oxopropyl]phosphonate (33.5% inhibition) [Bodill 2013]; diethyl [3-[(3-methoxyphenyl)amino]-3-oxopropyl]phosphonate (14.1% inhibition) [Bodill 2013]; fosmidomycin (a natural product isolated from Streptomyces lavendulae) [Bodill 2013]; FR900098 (an acetyl analogue of fosmidomycin) [Bodill 2013]; inhibitory potencies of a series of aryl- and heteroarylcarbamoylphosphonic acids, their diethyl esters and disodium salts as analogues of the potent DXR inhibitor fosmidomycin, effects of the carboxamide N-substituents and the length of the methylene linker, in silico docking studies, saturation transfer difference NMR spectroscopy and enzyme inhibition assays, overview. Molecular modelling and simulated docking studies. No or poor inhibition by diethyl (4-[[3-(hydroxymethyl)phenyl]amino]-4-oxobutyl)phosphonate, diethyl [5-[(3-hydroxyphenyl)amino]-5-oxopentyl]phosphonate, [3-[(3-hydroxyphenyl)amino]-3-oxopropyl]phosphonic acid, [5-[(3-bromophenyl)amino]-5-oxopentyl]phosphonic acid, diethyl [5-[(3-methoxyphenyl)amino]-5-oxopentyl]phosphonate, [4-[(3-methoxyphenyl)amino]-4-oxobutyl]phosphonic acid, [5-[(3-methoxyphenyl)amino]-5-oxopentyl]phosphonic acid, diethyl [4-[(3-bromophenyl)amino]-4-oxobutyl]phosphonate, [4-[(3-bromophenyl)amino]-4-oxobutyl]phosphonic acid, and [5-[(3-bromophenyl)amino]-5-oxopentyl]phosphonic acid [Bodill 2013]
Inhibitors (-) in Escherichia coli: [2-[(3-cyanophenyl)amino]-2-oxoethyl]phosphonic acid (20.0% inhibition) [Bodill 2013]; [2-[(3-hydroxyphenyl)amino]-2-oxoethyl]phosphonic acid (43.9% inhibition) [Bodill 2013]; [2-[(3-methoxyphenyl)amino]-2-oxoethyl]phosphonic acid (17.8% inhibition) [Bodill 2013]; [4-[(3-hydroxyphenyl)amino]-4-oxobutyl]phosphonic acid (49.2% inhibition) [Bodill 2013]; [5-[(3-bromophenyl)amino]-5-oxopentyl]phosphonic acid (26.8% inhibition) [Bodill 2013]; 2-[(5Z)-5-(3,4-dihydroxybenzylidene)-4-oxo-2-thioxo-1,3-thiazolidin-3-yl]-N-hydroxyacetamide (inhibitor keeps its inhibition capacity in the presence of Triton X-100 and shows antimicrobial activity against Escherichia coli) [Zingle 2014]; [(5Z)-5-(3,4-dihydroxybenzylidene)-4-oxo-2-thioxo-1,3-thiazolidin-3-yl]acetic acid (inhibitor keeps its inhibition capacity in the presence of Triton X-100) [Zingle 2014]; gallocatechin gallate completely suppresses the activity of DXR at 100 microM, and shows around 50% DXR inhibition at 25 microM [Hui 2016a]; theaflavin-3'-gallate (non-competitive against 1-deoxy-D-xylulose 5-phosphate and un-competitive inhibitors with respect to NADPH) [Hui 2016b]; theaflavin-3,3'-digallate (non-competitive against 1-deoxy-D-xylulose 5-phosphate and un-competitive inhibitors with respect to NADPH) [Hui 2016b]; theaflavin-3-gallate (non-competitive against 1-deoxy-D-xylulose 5-phosphate and un-competitive inhibitors with respect to NADPH) [Hui 2016b]; baicalein [Hui 2017]; epigallocatechin gallate (specifically inhibits the enzyme and has antimicrobial activity, competitive inhibition versus DXP and uncompetitive inhibition versus NADPH) [Hui 2017]; gallocatechin gallate (specifically inhibits the enzyme and has antimicrobial activity, competitive inhibition versus DXP and uncompetitive inhibition versus NADPH) [Hui 2017]; possible interactions between DXR and the catechine inhibitors are simulated via molecular docking simulation, detailed overview. Triton X-100 does not affect the inhibition of the enzyme by epigallocatechin gallate and gallocatechin gallate, but that by baicalein (positive control) [Hui 2017]; 2-[acetyl(methyl)amino]ethyl phosphate [Munier 2017]; 3-(hydroxyamino)-3-oxopropyl phosphate [Munier 2017]; 3-[hydroxy(methyl)amino]-3-oxopropyl phosphate [Munier 2017]; fosfoxacin [Munier 2017]; fosmidomycin (a naturally occurring retrohydroxamate phosphonic acid. DXR-NADPH-fosmidomycin complex crystal structure analysis, the phosphonate group of the inhibitor is located in the phosphate binding cleft of the substrate DXP and is bound in a similar fashion as the phosphate group) [Munier 2017]
Inhibitors (-) in Escherichia coli: FR900098 (a naturally occurring retrohydroxamate phosphonic acid) [Munier 2017]; hydroxamate analogues of fosfoxacin, the phosphate homologue of fosmidomycin, as inhibitors of DXR, synthesis and activities, analysis of Escherichia coli strain XL-1 Blue cell growth inhibition, overview [Munier 2017]; [4-(hydroxyamino)-4-oxobutyl]phosphonic acid [Munier 2017, Kesharwani 2021]; [4-[hydroxy(methyl)amino]-4-oxobutyl]phosphonic acid [Munier 2017, Kesharwani 2021]; (2-[[hydroxy(methyl)carbamoyl]oxy]ethyl)phosphonic acid [Kesharwani 2021]; (3-acetamidopropyl)phosphonic acid [Kesharwani 2021]; (3-boronopropyl)phosphonic acid (MIC90 = 0.053 mg/ml) [Kesharwani 2021]; (4-hydrazinyl-4-oxobutyl)phosphonic acid [Kesharwani 2021]; ([[acetyl(hydroxy)amino]methoxy]methyl)phosphonic acid [Kesharwani 2021]; ([[formyl(hydroxy)amino]methoxy]methyl)phosphonic acid [Kesharwani 2021]; 1-hydroxy-5-phenylpyridin-2(1H)-one [Kesharwani 2021]; 2-[acetyl(hydroxy)amino]ethyl phosphate [Kesharwani 2021]; 2-[formyl(hydroxy)amino]ethyl phosphate [Kesharwani 2021]; 4-benzylbenzene-1,2-diol [Kesharwani 2021]; 5-[hydroxy(methyl)amino]-5-oxopentanoic acid [Kesharwani 2021]; diethyl (2-[[(furan-2-yl)methyl]amino]-2-oxoethyl)phosphonate [Kesharwani 2021]; diethyl [2-(3-hydroxyanilino)-2-oxoethyl]phosphonate (43.9% inhibition at 0.25 mM) [Kesharwani 2021]; diethyl [2-oxo-2-[(1,3-thiazol-2-yl)amino]ethyl]phosphonate [Kesharwani 2021]; diethyl [2-oxo-2-[(pyridin-2-yl)amino]ethyl]phosphonate [Kesharwani 2021]; diethyl [2-[3-(hydroxymethyl)anilino]-2-oxoethyl]phosphonate (40.4% inhibition at 0.25 mM) [Kesharwani 2021]; diethyl [3-(3-hydroxyanilino)-3-oxopropyl]phosphonate (49.2% inhibition at 0.25 mM) [Kesharwani 2021]; diethyl [3-[3-(hydroxymethyl)anilino]-3-oxopropyl]phosphonate (17.9% inhibition at 0.25 mM) [Kesharwani 2021]; fosmidomycin (a natural product, which forms a chelate with the active site divalent metal ion (Mg2+/Mn2+) through its hydroxamate metal-binding group. Competitive versus 1-deoxy-D-xylulose 5-phosphate, uncompetitive versus NADPH, strong inhibition) [Kesharwani 2021]; FR-900098 [Kesharwani 2021]; non-hydroxamate inhibitors of 1-deoxy-D-xylulose 5-phosphate reductoisomerase (DXR), docking study, structure-activity analysis, overview. No inhibiton at 0.02 mM by [3-(3-methoxyanilino)-3-oxopropyl]phosphonic acid or [3-[benzyl(pyridin-2-yl)amino]-3-oxopropyl]phosphonic acid or [3-[benzyl(3-hydroxyphenyl)amino]-3-oxopropyl]phosphonic acid or [2-[(sulfanylcarbonothioyl)amino]ethyl]phosphonic acid or [3-[(sulfanylcarbonothioyl)amino]propyl]phosphonic acid or [3-(2,3-dihydroxyphenyl)propyl]phosphonic acid [Kesharwani 2021]
Inhibitors (-) in Escherichia coli: [(3,4-dichlorophenyl)([2-[hydroxy(methyl)amino]-2-oxoethyl]sulfanyl)methyl]phosphonic acid [Kesharwani 2021]; [(5-phenylpyridin-2-yl)methyl]phosphonic acid [Kesharwani 2021]; [(quinolin-2-yl)methyl]phosphonic acid [Kesharwani 2021]; [1,1'-biphenyl]-3,4-diol [Kesharwani 2021]; [1-(3,4-dichlorophenyl)-3-[formyl(hydroxy)amino]propyl]phosphonic acid [Kesharwani 2021]; [2-(2,3-dihydroxyphenyl)ethyl]phosphonic acid [Kesharwani 2021]; [2-(3-methoxyanilino)-2-oxoethyl]phosphonic acid (17.8% inhibition at 0.25 mM) [Kesharwani 2021]; [2-[(hydroxycarbamoyl)oxy]ethyl]phosphonic acid [Kesharwani 2021]; [3-(6-methyl-4,8-dioxo-1,3,6,2-dioxazaborocan-2-yl)propyl]phosphonic acid (MIC90 = 0.063 mg/ml) [Kesharwani 2021]; [3-oxo-3-[(prop-2-yn-1-yl)amino]propyl]phosphonic acid (6.7% inhibition at 0.020 mM) [Kesharwani 2021]; [3-[acetyl(hydroxy)amino]-1-(3,4-dichlorophenyl)propyl]phosphonic acid [Kesharwani 2021]; [4-(methoxyamino)-4-oxobutyl]phosphonic acid [Kesharwani 2021]; [4-[methoxy(methyl)amino]-4-oxobutyl]phosphonic acid [Kesharwani 2021]; [[(isoquinolin-1-yl)amino]methylene]bis(phosphonic acid) [Kesharwani 2021]; carvacrol (55.6% inhibition of DXR) [Yan 2019]; carveol (23.2% inhibition of DXR) [Yan 2019]; eugenol (68.3% inhibition of DXR) [Yan 2019]; FR900098 [Yan 2019]; gallocatechin gallate (strong inhibition of DXR, isolated from Camellia sinenesis) [Yan 2019]; linalool (22.7% inhibition of DXR) [Yan 2019]; determination of the antimicrobial activities of various essential oils against different microbials using 35 plant essential oils (EOs), which have long been recognized for their antimicrobial properties. Essential oils of Zanbthoxylum bungeanum (ZB), Schizonepetae tenuifoliae (ST), Thymus quinquecostatus (TQ), Origanum vulgare (OV), and Eugenia caryophyllata (EC) display weak to medium inhibitory activity against DXR, with IC50 values of 0.078 mg/ml, 0.065 mg/ml, 0.059 mg/ml, 0.048 mg/ml, and 0.037 mg/ml, respectively. Dry roots or dry fruits are used for extraction. Cercis siliquastrum leaf extract strongly inhibits enzyme DXR. No effect by 0.5% DMSO on enzyme activity [Yan 2019]; theaflavin-3,3'-digallate (strong inhibition of DXR, isolated from Camellia sinenesis) [Yan 2019]; Thymol (26.5% inhibition of DXR) [Yan 2019]
Ki in Escherichia coli: 0.444 mM for 3-fluoro-1-deoxy-D-xylulose-5-phosphate [Wong 2004]; 0.733 mM for 4-fluoro-1-deoxy-D-xylulose-5-phosphate [Wong 2004]; inhibition kinetics [Merckle 2005]; 2 mM for 1,1,1-trifluoro-1-deoxy-D-xylulose 5-phosphoric acid (pH 7.6, 37°C, recombinant enzyme) [Fox 2005b]; 3.4 mM for 1,1-difluoro-1-deoxy-D-xylulose 5-phosphoric acid (pH 7.6, 37°C, recombinant enzyme) [Fox 2005b]; 6.2 mM for 1,2-dideoxy-D-hexulose 6-phosphate (pH 7.6, 37°C, recombinant enzyme) [Fox 2005b]; 0.0000021 mM for fosmidomycin [Walker 2005]; 0.0014 mM for 1-hydroxy-5-phenylpyridin-2(1H)-one (pH not specified in the publication, temperature not specified in the publication) [Deng 2009]; 0.0224 mM for 4-benzylbenzene-1,2-diol (pH not specified in the publication, temperature not specified in the publication) [Deng 2009]; 0.0447 mM for biphenyl-3,4-diol (pH not specified in the publication, temperature not specified in the publication) [Deng 2009]; 0.000034 mM for fosmidomycin (pH 7.5, 22°C, IC50 versus proliferation of Plasmodium falciparum strain Dd2) [Xue 2013]; 0.000035 mM for [3-[formyl(hydroxy)amino]-1-(pyridin-4-yl)propyl]phosphonic acid (pH 7.5, 22°C, IC50 versus proliferation of Plasmodium falciparum strain Dd4) [Xue 2013]; 0.000042 mM for [3-[acetyl(hydroxy)amino]-1-(pyridin-3-yl)propyl]phosphonic acid (pH 7.5, 22°C, IC50 versus proliferation of Plasmodium falciparum strain Dd5) [Xue 2013]; 0.000082 mM for [3-[acetyl(hydroxy)amino]-1-(pyridin-4-yl)propyl]phosphonic acid (pH 7.5, 22°C, IC50 versus proliferation of Plasmodium falciparum strain Dd6) [Xue 2013]; 0.000087 mM for [3-[formyl(hydroxy)amino]-1-(pyridin-3-yl)propyl]phosphonic acid (pH 7.5, 22°C, IC50 versus proliferation of Plasmodium falciparum strain Dd3) [Xue 2013]; 0.00093 mM for [3-[acetyl(hydroxy)amino]-1-phenylpropyl]phosphonic acid (pH 7.5, 22°C, IC50 versus proliferation of Plasmodium falciparum strain Dd8) [Xue 2013]; 0.0015 mM for [3-[formyl(hydroxy)amino]-1-phenylpropyl]phosphonic acid (pH 7.5, 22°C, IC50 versus proliferation of Plasmodium falciparum strain Dd7) [Xue 2013]; 0.0133 mM for theaflavin-3,3'-digallate (substrate 1-deoxy-D-xylulose 5-phosphate, pH 7.4, 37°C) [Hui 2016b]; 0.0182 mM for theaflavin-3,3'-digallate (substrate NADPH, pH 7.4, 37°C) [Hui 2016b]; 0.0222 mM for theaflavin-3'-gallate (substrate 1-deoxy-D-xylulose 5-phosphate, pH 7.4, 37°C) [Hui 2016b]; 0.0224 mM for theaflavin-3'-gallate (substrate NADPH, pH 7.4, 37°C) [Hui 2016b]; 0.0247 mM for theaflavin-3-gallate (substrate NADPH, pH 7.4, 37°C) [Hui 2016b]
Ki in Escherichia coli: 0.03 mM for theaflavin-3-gallate (substrate 1-deoxy-D-xylulose 5-phosphate , pH 7.4, 37°C) [Hui 2016b]; 0.0234 mM for gallocatechin gallate (pH 7.0, 37°C, recombinant enzyme, uncompetitive versus NADPH) [Hui 2017]; 0.0252 mM for gallocatechin gallate (pH 7.0, 37°C, recombinant enzyme, competitive versus 1-deoxy-D-xylulose 5-phosphate) [Hui 2017]; 0.1483 mM for epigallocatechin gallate (pH 7.0, 37°C, recombinant enzyme, competitive versus 1-deoxy-D-xylulose 5-phosphate) [Hui 2017]; 0.1794 mM for epigallocatechin gallate (pH 7.0, 37°C, recombinant enzyme, uncompetitive versus NADPH) [Hui 2017]; 6.5 mM for (3-acetamidopropyl)phosphonic acid (pH and temperature not specified in the publication) [Kesharwani 2021]

References:
[Radykewicz 2000] Radykewicz, T.; Rohdich, F.; Wungsintaweekul, J.; Herz, S.; Kis, K.; Eisenreich, W.; Bacher, A.; Zenk, M.H.; Arigoni, D. Biosynthesis of terpenoids: 1-deoxy-D-xylulose-5-phosphate reductoisomerase from Escherichia coli is a class B dehydrogenase (2000), FEBS Lett., 465, 157-160.
[Yajima 2002] Yajima, S.; Nonaka, T.; Kuzuyama, T.; Seto, H.; Ohsawa, K. Crystal structure of 1-deoxy-D-xylulose 5-phosphate reductoisomerase complexed with cofactors: Implications of a flexible loop movement upon substrate binding (2002), J. Biochem., 131, 313-317.
[Reuter 2002] Reuter, K.; Sanderbrand, S.; Jomaa, H.; Wiesner, J.; Steinbrecher, I.; Beck, E.; Hintz, M.; Klebe, G.; Stubbs, M.T. Crystal structure of 1-deoxy-D-xylulose-5-phosphate reductoisomerase, a crucial enzyme in the non-mevalonate pathway of isoprenoid biosynthesis (2002), J. Biol. Chem., 277, 5378-5384.
[Takahashi 1998] Takahashi, S.; Kuzuyama, T.; Watanabe, H.; Seto, H. A 1-deoxy-D-xylulose 5-phosphate reductoisomerase catalyzing the formation of 2-C-methyl-D-erythritol 4-phosphate in an alternative nonmevalonate pathway for terpenoid biosynthesis (1998), Proc. Natl. Acad. Sci. USA, 95, 9879-9884.
[Kuzuyama 2000] Kuzuyama, T.; Takahashi, S.; Takagi, M.; Seto, H. Characterization of 1-deoxy-D-xylulose 5-phosphate reductoisomerase, an enzyme involved in isopentenyl diphosphate biosynthesis, and identification of its catalytic amino acid residues (2000), J. Biol. Chem., 275, 19928-19932.
[Hoeffler 2002] Hoeffler, J.F.; Tritsch, D.; Grosdemange-Billiard, C.; Rohmer, M. Isoprenoid biosynthesis via the methylerythritol phosphate pathway. Mechanistic investigations of the 1-deoxy-D-xylulose 5-phosphate reductoisomerase (2002), Eur. J. Biochem., 269, 4446-4457.
[Yajima 2004] Yajima, S.; Hara, K.; Sanders, J.M.; Yin, F.; Ohsawa, K.; Wiesner, J.; Jomaa, H.; Oldfield, E. Crystallographic structures of two bisphosphonate:1-deoxyxylulose-5-phosphate reductoisomerase complexes (2004), J. Am. Chem. Soc., 126, 10824-10825.
[Mac Sweeney 2005] Mac Sweeney, A.; Lange, R.; Fernandes, R.P.; Schulz, H.; Dale, G.E.; Douangamath, A.; Proteau, P.J.; Oefner, C. The crystal structure of E. coli 1-deoxy-D-xylulose-5-phosphate reductoisomerase in a ternary complex with the antimalarial compound fosmidomycin and NADPH reveals a tight-binding closed enzyme conformation (2005), J. Mol. Biol., 345, 115-127.
[Wong 2004] Wong, A.; Munos, J.W.; Devasthali, V.; Johnson, K.A.; Liu, H.W. Study of 1-deoxy-D-xylulose-5-phosphate reductoisomerase: synthesis and evaluation of fluorinated substrate analogues (2004), Org. Lett., 6, 3625-3628.
[Fox 2005a] Fox, D.T.; Poulter, C.D. Mechanistic studies with 2-C-methyl-D-erythritol 4-phosphate synthase from Escherichia coli (2005), Biochemistry, 44, 8360-8368.
[Merckle 2005] Merckle, L.; de Andres-Gomez, A.; Dick, B.; Cox, R.J.; Godfrey, C.R. A fragment-based approach to understanding inhibition of 1-deoxy-D-xylulose-5-phosphate reductoisomerase (2005), Chembiochem, 6, 1866-1874.
[Fox 2005b] Fox, D.T.; Poulter, C.D. Synthesis and evaluation of 1-deoxy-D-xylulose 5-phosphoric acid analogues as alternate substrates for methylerythritol phosphate synthase (2005), J. Org. Chem., 70, 1978-1985.
[Walker 2005] Walker, J.R.; Poulter, C.D. Synthesis and evaluation of 1-deoxy-D-xylulose 5-phosphate analogues as chelation-based inhibitors of methylerythritol phosphate synthase (2005), J. Org. Chem., 70, 9955-9959.
[Yajima 2007] Yajima, S.; Hara, K.; Iino, D.; Sasaki, Y.; Kuzuyama, T.; Ohsawa, K.; Seto, H. Structure of 1-deoxy-D-xylulose 5-phosphate reductoisomerase in a quaternary complex with a magnesium ion, NADPH and the antimalarial drug fosmidomycin (2007), Acta Crystallogr. Sect. F, F63, 466-470.
[Wong 2007] Wong, U.; Cox, R.J. The chemical mechanism of D-1-deoxyxylulose-5-phosphate reductoisomerase from Escherichia coli (2007), Angew. Chem. Int. Ed. Engl., 46, 4926-4929.
[Ortmann 2007] Ortmann, R.; Wiesner, J.; Silber, K.; Klebe, G.; Jomaa, H.; Schlitzer, M. Novel deoxyxylulosephosphate-reductoisomerase inhibitors: fosmidomycin derivatives with spacious acyl residues (2007), Arch. Pharm., 340, 483-490.
[Kaiser 2007] Kaiser, J.; Yassin, M.; Prakash, S.; Safi, N.; Agami, M.; Lauw, S.; Ostrozhenkova, E.; Bacher, A.; Rohdich, F.; Eisenreich, W.; Safi, J.; Golan-Goldhirsh, A. Anti-malarial drug targets: screening for inhibitors of 2C-methyl-D-erythritol 4-phosphate synthase (IspC protein) in Mediterranean plants (2007), Phytomedicine, 14, 242-249.
[Sando 2008] Sando, T.; Takeno, S.; Watanabe, N.; Okumoto, H.; Kuzuyama, T.; Yamashita, A.; Hattori, M.; Ogasawara, N.; Fukusaki, E.; Kobayashi, A. Cloning and characterization of the 2-C-methyl-D-erythritol 4-phosphate (MEP) pathway genes of a natural-rubber producing plant, Hevea brasiliensis (2008), Biosci. Biotechnol. Biochem., 72, 2903-2917.
[Giessmann 2008] Giessmann, D.; Heidler, P.; Haemers, T.; Van Calenbergh, S.; Reichenberg, A.; Jomaa, H.; Weidemeyer, C.; Sanderbrand, S.; Wiesner, J.; Link, A. Towards new antimalarial drugs: synthesis of non-hydrolyzable phosphate mimics as feed for a predictive QSAR study on 1-deoxy-D-xylulose-5-phosphate reductoisomerase inhibitors (2008), Chem. Biodivers., 5, 643-656.
[Perruchon 2008] Perruchon, J.; Ortmann, R.; Altenkaemper, M.; Silber, K.; Wiesner, J.; Jomaa, H.; Klebe, G.; Schlitzer, M. Studies addressing the importance of charge in the binding of fosmidomycin-like molecules to deoxyxylulosephosphate reductoisomerase (2008), ChemMedChem, 3, 1232-1241.
[Lauw 2008] Lauw, S.; Illarionova, V.; Bacher, A.; Rohdich, F.; Eisenreich, W. Biosynthesis of isoprenoids: studies on the mechanism of 2C-methyl-D-erythritol-4-phosphate synthase (2008), FEBS J., 275, 4060-4073.
[Deng 2009] Deng, L.; Sundriyal, S.; Rubio, V.; Shi, Z.Z.; Song, Y. Coordination chemistry based approach to lipophilic inhibitors of 1-deoxy-D-xylulose-5-phosphate reductoisomerase (2009), J. Med. Chem., 52, 6539-6542.
[Xue 2013] Xue, J.; Diao, J.; Cai, G.; Deng, L.; Zheng, B.; Yao, Y.; Song, Y. Antimalarial and structural studies of pyridine-containing inhibitors of 1-deoxyxylulose-5-phosphate reductoisomerase (2013), ACS Med. Chem. Lett., 4, 278-282.
[Bodill 2013] Bodill, T.; Conibear, A.C.; Mutorwa, M.K.; Goble, J.L.; Blatch, G.L.; Lobb, K.A.; Klein, R.; Kaye, P.T. Exploring DOXP-reductoisomerase binding limits using phosphonated N-aryl and N-heteroarylcarboxamides as DXR inhibitors (2013), Bioorg. Med. Chem., 21, 4332-4341.
[Zingle 2014] Zingle, C.; Tritsch, D.; Grosdemange-Billiard, C.; Rohmer, M. Catechol-rhodanine derivatives: Specific and promiscuous inhibitors of Escherichia coli deoxyxylulose phosphate reductoisomerase (DXR) (2014), Bioorg. Med. Chem., 22, 3713-3719.
[Li 2013] Li, H.; Tian, J.; Sun, W.; Qin, W.; Gao, W.Y. Mechanistic insights into 1-deoxy-D-xylulose 5-phosphate reductoisomerase, a key enzyme of the MEP terpenoid biosynthetic pathway (2013), FEBS J., 280, 5896-5905.
[Hui 2016a] Hui, X.; Liu, H.; Tian, F.L.; Li, F.F.; Li, H.; Gao, W.Y. Inhibition of green tea and the catechins against 1-deoxy-d-xylulose 5-phosphate reductoisomerase, the key enzyme of the MEP terpenoid biosynthetic pathway (2016), Fitoterapia, 113, 80-84.
[Hui 2016b] Hui, X.; Yue, Q.; Zhang, D.D.; Li, H.; Yang, S.Q.; Gao, W.Y. Antimicrobial mechanism of theaflavins: They target 1-deoxy-D-xylulose 5-phosphate reductoisomerase, the key enzyme of the MEP terpenoid biosynthetic pathway (2016), Sci. Rep., 6, 38945.
[Hui 2017] Hui, X.; Hua, S.H.; Wu, Q.Q.; Li, H.; Gao, W.Y. Antimicrobial mechanism of epigallocatechin gallate and gallocatechin gallate they target 1-deoxy-D-xylulose 5-phosphate reductoisomerase, the key enzyme of the MEP terpenoid biosynthetic pathway (2017), Arch. Biochem. Biophys., 622, 1-8 .
[Munier 2017] Munier, M.; Tritsch, D.; Krebs, F.; Esque, J.; Hemmerlin, A.; Rohmer, M.; Stote, R.; Grosdemange-Billiard, C. Synthesis and biological evaluation of phosphate isosters of fosmidomycin and analogs as inhibitors of Escherichia coli and Mycobacterium smegmatis 1-deoxyxylulose 5-phosphate reductoisomerases (2017), Bioorg. Med. Chem., 25, 684-689 .
[Kesharwani 2021] Kesharwani, S.; Sundriyal, S. Non-hydroxamate inhibitors of 1-deoxy-D-xylulose 5-phosphate reductoisomerase (DXR) a critical review and future perspective (2021), Eur. J. Med. Chem., 213, 113055 .
[Yan 2019] Yan, G.; Zhu, B.R.; Tian, F.L.; Hui, X.; Li, H.; Li, Y.M.; Gao, W.Y. Inhibitory activity of plant essential oils against E. coli 1-deoxy-D-xylulose-5-phosphate reductoisomerase (2019), Molecules, 24, 2518 .